EC 3.4.14.5: dipeptidyl-peptidase IV (BRENDA) (part 19 of 33)
Reaction: release of an N-terminal dipeptide, Xaa-Yaa-/-Zaa-, from a polypeptide, preferentially when Yaa is Pro, provided Zaa is neither Pro nor hydroxyproline
Application in Homo sapiens: medicine (dipeptidyl peptidase-IV inhibitors can restore glucose homeostasis in type 2 diabetics via incretin enhancement) [Mest 2006]; medicine (potential treatment of type 2 diabetes with the short-acting dipeptidyl peptidase IV inhibitor PSN-9301, drug evaluation) [Epstein 2007]; medicine (pre-clinical and clinical studies on DPP-IV inhibitors demonstrate significant potential for their application as therapeutic agents in the managment of type 2 diabetes) [Sebokova 2007]; medicine (sitagliptin is a highly selective DPP-4 inhibitor for the treatment of type 2 diabetes) [Thornberry 2007]; medicine (DPP-IV is a target for the treatment of type 2 diabetes. The inhibitors vildagliptin and saxagliptin are well tolerated and reduce blood glucose and HbA1c levels in diabetic patients) [Peters 2007]; medicine (DPP-4 inhibition sufficient to double postprandial glucogon-like peptide 1 and lower glucose concentrations in people with type 2 diabetes does not alter gastric emptying or the rate of systemic appearance of ingested glucose) [Vella 2007]; medicine (in pre-diabetic subjects, a 12-week treatment with vildagliptin markedly increases postmeal levels of active glucagon-like peptide 1 and gastric inhibitory polypeptide, improves both alpha- and beta-cell function, decreases postprandial hyperglycemia and decreases A1C levels. Vildagliptin is well tolerated and weight neutral and does not cause hypoglycemia) [Rosenstock 2008]; medicine (DPP-4 inhibitors as therapy for type 2 diabetes) [McKennon 2007]; medicine (major clinical trials with DPP-IV inhibitors as monotherapy and as add-on therapy in patients with type 2 diabetes. The magnitude of HbA1c reduction with DPP-IV inhibitors depends upon the pretreatment HbA1c values, but there seems to be no change in body weight, and very low rates of hypoglycaemia and gastrointestinal disturbance with these agents. DPP-IV inhibitors represent a major class of oral antidiabetic drug and their metabolic profile offers a number of unique clinical advantages for the management of type 2 diabetes) [Idris 2007]; medicine (addition of sitagliptin 50 mg b.i.d. to ongoing metformin therapy improves 24-h glycaemic control and beta-cell function, and is generally well tolerated in patients with type 2 diabetes) [Brazg 2007]; medicine (the addition of sitagliptin compared with glipizide provides similar HbA1c-lowering efficacy over 52 weeks in patients with type 2 diabetes on ongoing metformin therapy. Sitagliptin is generally well tolerated, with a lower risk of hypoglycaemia relative to glipizide and with weight loss compared with weight gain with glipizide) [Nauck 2007]
Application in Homo sapiens: medicine (sitagliptin significantly improves glycaemic control and is well tolerated in patients with type 2 diabetes mellitus who have inadequate glycaemic control on exercise and diet) [Raz 2006]; medicine (vildagliptin is a DPP-4 inhibitor with pancreatic islet enhancement activity for treatment of patients with type 2 diabetes) [Ristic 2006]; medicine (the DPP-4 inhibitor sitagliptin in diabetes therapy. Sitagliptin is effective, well tolerated and safe in clinical studies. Sitagliptin es effective in monotherapy and combination therapieswith metformin or glitazones. Sitagliptin does not show an increased incidence of hypoglycemic events) [Gallwitz 2007a]; medicine (the DPP-4 inhibitor sitagliptin is effective in treatment of type 2 diabetes. Overview of the mechanisms of action, pharmacology and clinical trial results of sitagliptin. DPP-4 inhibitors could be used in prediabetic stages and the very early stages of diabetes to slow or prevent the progression of type 2 diabetes) [Gallwitz 2007b]; medicine (there is no significant difference in exposure to vildagliptin in patients with mild, moderate or severe hepatic impairment. Therefore, no dose adjustment of vildagliptin is necessary in patients with hepatic impairment) [He 2007c]; drug development (a three-dimensional pharmacophore model is a useful tool for designing novel DPP-IV inhibitors) [Lu 2007]; medicine (possible use of nateglindide in combination with incretin hormones for type 2 diabetes therapy. The use of nateglinide as a prandial insulin-releasing agent may partly rely on inhibition of degradation of glucagon-lioke peptide-1 as well as beta-cell K(ATP) channel inhibition) [Duffy 2007b]; medicine (sitagliptin is one-daily, orally active, potent and selective DPP-4 inhibitor, which reduces both fasting and postprandial glucose levels and improves summary measures of beta-cell function to produce clinically meaningful reductions in HbA1c concentrations. Efficiacy as both a monotherapy and in combination with merformin or pioglitazone, without causing weight gain) [Deacon 2007]; medicine (inhibition of dipeptidylpeptidase IV activity as a therapy of type 2 diabetes) [Green 2006b]; medicine (the review focuses mainly on the preclinical studies underlying the development DPP IV inhibitors appropriate for diabetes therapy and their proposed mode of action, and summarized the clinical experience to date) [McIntosh 2008]; medicine DPP-4 inhibitor therapy in the treatment of type 2 diabetes [Deacon 2008a]
Application in Homo sapiens: medicine (CD26 inhibition may represent a novel approach to increasing the efficacy and success of hematopoietic stem cell/hematopoietic progenitor cell transplantation, especially under conditions of limiting donor cell yield) [Campbell 2008]; medicine (monotherapy with vildagliptin is well tolerated and improves glycemic control in diet-treated subjects with type 2 diabetes) [Pratley 2006]; medicine (environmental or genetic factors that reduce dipeptidyl peptidase IV activity may predispose individuals to angioedema) [Byrd 2008]; medicine (DPP-4 inhibitors and their potential role in the management of type 2 diabetes) [Barnett 2006]; medicine (DPP-IV inhibitors in treatment of type 2 diabetes) [Hinnen 2006]; medicine application of dipeptidyl peptidase IV inhibitors in managing type 2 diabetes mellitus [Boyle 2007]; medicine in patients with type 2 diabetes, near maximal glucose-lowering efficacy of sitagliptin after single oral doses is associated with inhibition of plasma DPP-4 activity of 80% or greater, corresponding to a plasma sitagliptin concentration of 100 nM or greater, and an augmentation of active glucagon-like peptide-1 and glucose-dependent insulinotropic peptide levels of 2fold or higher after an oral glucose tolerance test [Herman 2006b]; medicine (the dipeptidyl peptidase IV inhibitor vildagliptin suppresses endogenous glucose production and enhances islet function after single-dose administration in type 2 diabetic patients) [Balas 2007]; medicine (vildagliptin is a potent and selective dipeptidyl peptidase IV inhibitor in development for the treatment of type 2 diabetes that improves glycemic control by enhancing alpha- and beta-cell responsiveness to glucose. Vildagliptin displays approximately dose-proportional pharmacokinetics over the 25-mg to 200-mg dose range, and administration with food has no clinically relevant effect on vildagliptin pharmacokinetics) [Sunkara 2007]; medicine (the pharmacokinetics of rosiglitazone will not be altered when coadministered with sitagliptin in patients with type 2 diabetes) [Mistry 2007]; medicine (coadministration of a single oral CSA dose with a single dose of sitagliptin modestly increases maximal plasma concentration of sitagliptin) [Krishna 2007]; medicine (vildagliptin is a novel antidiabetic agent that is an orally active, potent, and selective inhibitor of dipeptidyl peptidase IV, the enzyme responsible for degradation of the incretin hormones. No dose adjustment is necessary when vildagliptin and digoxin are coadministered) [He 2007d]
Application in Homo sapiens: medicine (vildagliptin is a dipeptidyl peptidase IV inhibitor for the treatment of type 2 diabetes. No adjustment in dosage based on pharmacokinetic considerations is required should vildagliptin be coadministered with amlodipine, valsartan, or ramipril in patients with type 2 diabetes and hypertension) [He 2008]; medicine (the oral dipeptidyl peptidase 4 inhibitors vildagliptin, sitagliptin, and saxagliptin are efficious both alone and in association with other oral anti-diabetic agents and may be administered in a single daily dose. They have substantial advantages with respect to other anti-diabetic drugs, since they involve a low risk of hypoglycemia and do not affect body weight) [Crepaldi 2007]; medicine (functional role of dipeptidyl peptidase IV and aminopeptidase N in the sebaceous gland apparatus and for their inhibitors, used alone or in combination, as substances possibly affecting acne pathogenesis in a therapeutic manner) [Thielitz 2007]; medicine ((2-(4-((2-(2S,5R)-2-cyano-5-ethynyl-1-pyrrolidinyl)-2-oxoethyl)amino)-4-methyl-1-piperidinyl)-4-pyridinecarboxylic acid (i. e. ABT-279) is a very potent, selective, effective, and well-tolerated inhibitor useful for the treatment of diabetes) [Madar 2006]; medicine (8-(3-(R)-aminopiperidin-1-yl)-7-but-2-ynyl-3-methyl-1-(4-methyl-quinazolin-2-ylmethyl)-3,7-dihydropurine-2,6-dione is a highly potent, selective, long-acting, and orally bioavailable DPP-4 inhibitor for the treatment of type 2 diabetes. Potential for once-daily treatment of type 2 diabetics) [Eckhardt 2007]; medicine (therapy for type 2 diabetes mellitus with dipeptidyl peptridase-IV inhibitors) [Triplitt 2006]; medicine (DPP-IV inhibitors appear to have excellent therapeutic potential in the management of type 2 diabetes as monotherapy or in combination with existing agents, such as metformin. Their pharmacokinetic and pharmacodynamic profiles support once-daily dosing, with sustainable reductions in glycosylated hemoglobin levels and relatively few adverse effects) [Langley 2007]; medicine (use of DPPIV inhibitors could increase the risk of promoting an already existing intestinal tumour and may support the potential of colon cancer cells to metastasize) [Masur 2006]; medicine (inhibition of CD26 may be one way to enhance engraftment of limiting numbers of stem cells during cord blood transplantation) [Campbell 2007b]; medicine (CD26 on donor human cord blood cells is a negative regulator of the engraftment of long-term repopulating cells. CD26 inhibitor treatment of donor cells prior to transplant has the ability to improve long-term engraftment) [Christopherson 2007]
Application in Homo sapiens: medicine (dipeptidyl peptidase IV is a target for the treatment of type 2 diabetes mellitus) [Gupta 2009a]; medicine (DPP-4 inhibition is an oral therapy for type 2 diabetes) [Ahren 2008a]; medicine (coadministration of DPP-4 inhibitor vildagliptin with either glyburide or pioglitazone in patients with diabetes type 2 improves postprandial glycemic control) [Serra 2008]; medicine (DPP-4 inhibition augments postprandial lipid mobilization and oxidation and increases endogenous glucagon-like peptide 1 activity, resulting in improved glycemic control in patients with type 2 diabetes mellitus) [Boschmann 2009]; medicine (DPP-IV is a target for the treatment of type 2 diabetes) [Connolly 2008]; medicine (dipeptidyl peptidase IV inhibitors can reduce fat infiltration in the liver and thus be a potential treatment for non-alcoholic fatty liver disease) [Yilmaz 2009]; medicine (DPP-4 inhibition in combination with metformin is an efficient, safe and tolerable combination therapy for type 2 diabetes) [Ahren 2008b]; medicine (DPPIV expression may be an in vivo marker of tumor sensitivity to paclitaxel treatment) [Kajiyama 2010]; medicine (concurrent measurement of adenosine deaminase and dipeptidyl peptidase IV can aid in diagnosing tuberculous pleural effusion) [Kuepeli 2009]; medicine (DPIV is a type 2 diabetes therapeutic target) [Yu 2010]; medicine (the DPP-IV activity decreases in mucopolysacharidoses I patients undergoing enzyme replacement therapy, indicating that it can be a useful biomarker for monitoring the efficacy of treatment in mucopolysacharidoses disease) [Beesley 2009]; medicine (DPPIV/CD26 demonstrate potential as biomarkers for chronic fatigue syndrome) [Fletcher 2010]; analysis (significant levels of enzyme activity are present in commercial human serum albumin. This activity is abolished using a specific DPP-IV inhibitor. Fully 70 to 80% DPP-IV activity remains at 60°C compared with the 37°C incubate. No DPP-IV activity is present in recombinant human serum albumin, suggesting that DPP-IV activity is present only in serum albumin produced using the Cohn fractionation process. DPP-IV activity contributes to the formation of aspartate-alanine diketopiperazine, a known immunomodulatory molecule from the N terminus of human albumin, could account for some of the clinical effects of commercial human serum albumin) [Bar-Or 2013]; medicine (significant levels of enzyme activity are present in commercial human serum albumin. This activity is abolished using a specific DPP-IV inhibitor. Fully 70 to 80% DPP-IV activity remains at 60°C compared with the 37°C incubate. No DPP-IV activity is present in recombinant human serum albumin, suggesting that DPP-IV activity is present only in serum albumin produced using the Cohn fractionation process. DPP-IV activity contributes to the formation of aspartate-alanine diketopiperazine, a known immunomodulatory molecule from the N terminus of human albumin, could account for some of the clinical effects of commercial human serum albumin) [Bar-Or 2013]
Application in Homo sapiens: medicine (dipeptidyl peptidase IV might be responsible for the shallow implantation of the placenta due to its inhibition of the invading ability of extravillous trophoblasts, causing preeclampsia at later stage of pregnancy) [Li 2014]; medicine (dipeptidyl peptidase IV functions as a chemorepellent of human neutrophils) [Herlihy 2013]

References:
[Mest 2006] Mest, H.J. Dipeptidyl peptidase-IV inhibitors can restore glucose homeostasis in type 2 diabetics via incretin enhancement (2006), Curr. Opin. Investig. Drugs, 7, 338-343.
[Epstein 2007] Epstein, B.J. Drug evaluation: PSN-9301, a short-acting inhibitor of dipeptidyl peptidase IV (2007), Curr. Opin. Investig. Drugs, 8, 331-337.
[Sebokova 2007] Sebokova, E.; Christ, A.D.; Boehringer, M.; Mizrahi, J. Dipeptidyl peptidase IV inhibitors: the next generation of new promising therapies for the management of type 2 diabetes (2007), Curr. Top. Med. Chem., 7, 547-555.
[Thornberry 2007] Thornberry, N.A.; Weber, A.E. Discovery of JANUVIATM (Sitagliptin), a selective dipeptidyl peptidase IV inhibitor for the treatment of type 2 diabetes (2007), Curr. Top. Med. Chem., 7, 557-568.
[Peters 2007] Peters, J.U. 11 Years of cyanopyrrolidines as DPP-IV inhibitors (2007), Curr. Top. Med. Chem., 7, 579-595.
[Vella 2007] Vella, A.; Bock, G.; Giesler, P.D.; Burton, D.B.; Serra, D.B.; Saylan, M.L.; Dunning, B.E.; Foley, J.E.; Rizza, R.A.; Camilleri, M. Effects of dipeptidyl peptidase-4 inhibition on gastrointestinal function, meal appearance, and glucose metabolism in type 2 diabetes (2007), Diabetes, 56, 1475-1480.
[Rosenstock 2008] Rosenstock, J.; Foley, J.E.; Rendell, M.; Landin-Olsson, M.; Holst, J.J.; Deacon, C.F.; Rochotte, E.; Baron, M.A. Effects of the dipeptidyl peptidase-IV inhibitor vildagliptin on incretin hormones, islet function, and postprandial glycemia in subjects with impaired glucose tolerance (2008), Diabetes Care, 31, 30-35.
[McKennon 2007] McKennon, S.A.; Campbell, R.K. The physiology of incretin hormones and the basis for DPP-4 inhibitors (2007), Diabetes Educ., 33, 55-66.
[Idris 2007] Idris, I.; Donnelly, R. Dipeptidyl peptidase-IV inhibitors: a major new class of oral antidiabetic drug (2007), Diabetes Obes. Metab., 9, 153-165.
[Brazg 2007] Brazg, R.; Xu, L.; Dalla Man, C.; Cobelli, C.; Thomas, K.; Stein, P.P. Effect of adding sitagliptin, a dipeptidyl peptidase-4 inhibitor, to metformin on 24-h glycaemic control and beta-cell function in patients with type 2 diabetes (2007), Diabetes Obes. Metab., 9, 186-193.
[Nauck 2007] Nauck, M.A.; Meininger, G.; Sheng, D.; Terranella, L.; Stein, P.P.; Stein, P.P. Efficacy and safety of the dipeptidyl peptidase-4 inhibitor, sitagliptin, compared with the sulfonylurea, glipizide, in patients with type 2 diabetes inadequately controlled on metformin alone: a randomized, double-blind, non-inferiority trial (2007), Diabetes Obes. Metab., 9, 194-205.
[Raz 2006] Raz, I.; Hanefeld, M.; Xu, L.; Caria, C.; Williams-Herman, D.; Khatami, H.; Khatami, H. Efficacy and safety of the dipeptidyl peptidase-4 inhibitor sitagliptin as monotherapy in patients with type 2 diabetes mellitus (2006), Diabetologia, 49, 2564-2571.
[Ristic 2006] Ristic, S.; Bates, P.C. Vildagliptin: a novel DPP-4 inhibitor with pancreatic islet enhancement activity for treatment of patients with type 2 diabetes (2006), Drugs Today, 42, 519-531.
[Gallwitz 2007a] Gallwitz, B. Sitagliptin: Profile of a novel DPP-4 inhibitor for the treatment of type 2 diabetes (2007), Drugs Today, 43, 13-25.
[Gallwitz 2007b] Gallwitz, B. Sitagliptin: profile of a novel DPP-4 inhibitor for the treatment of type 2 diabetes (update) (2007), Drugs Today, 43, 801-814.
[He 2007c] He, Y.L.; Sabo, R.; Campestrini, J.; Wang, Y.; Ligueros-Saylan, M.; Lasseter, K.C.; Dilzer, S.C.; Howard, D.; Dole, W.P. The influence of hepatic impairment on the pharmacokinetics of the dipeptidyl peptidase IV (DPP-4) inhibitor vildagliptin (2007), Eur. J. Clin. Pharmacol., 63, 677-686.
[Lu 2007] Lu, I.L.; Tsai, K.C.; Chiang, Y.K.; Jiaang, W.T.; Wu, S.H.; Mahindroo, N.; Chien, C.H.; Lee, S.J.; Chen, X.; Chao, Y.S.; Wu, S.Y. A three-dimensional pharmacophore model for dipeptidyl peptidase IV inhibitors (2007), Eur. J. Med. Chem., 43, 1603-1611.
[Duffy 2007b] Duffy, N.A.; Green, B.D.; Irwin, N.; Gault, V.A.; McKillop, A.M.; OHarte, F.P.; Flatt, P.R. Effects of antidiabetic drugs on dipeptidyl peptidase IV activity: nateglinide is an inhibitor of DPP IV and augments the antidiabetic activity of glucagon-like peptide-1 (2007), Eur. J. Pharmacol., 568, 278-286.
[Deacon 2007] Deacon, C.F. Dipeptidyl peptidase 4 inhibition with sitagliptin: a new therapy for type 2 diabetes (2007), Expert Opin. Investig. Drugs, 16, 533-545.
[Green 2006b] Green, B.D.; Flatt, P.R.; Bailey, C.J. Inhibition of dipeptidylpeptidase IV activity as a therapy of type 2 diabetes (2006), Expert. Opin. Emerg. Drugs, 11, 525-539.
[McIntosh 2008] McIntosh, C.H. Dipeptidyl peptidase IV inhibitors and diabetes therapy (2008), Front. Biosci., 13, 1753-1773.
[Deacon 2008a] Deacon, C.F.; Carr, R.D.; Holst, J.J. DPP-4 inhibitor therapy: new directions in the treatment of type 2 diabetes (2008), Front. Biosci., 13, 1780-1794.
[Campbell 2008] Campbell, T.B.; Broxmeyer, H.E. CD26 inhibition and hematopoiesis: a novel approach to enhance transplantation (2008), Front. Biosci., 13, 1795-1805.
[Pratley 2006] Pratley, R.E.; Jauffret-Kamel, S.; Galbreath, E.; Holmes, D. Twelve-week monotherapy with the DPP-4 inhibitor vildagliptin improves glycemic control in subjects with type 2 diabetes (2006), Horm. Metab. Res., 38, 423-428.
[Byrd 2008] Byrd, J.B.; Touzin, K.; Sile, S.; Gainer, J.V.; Yu, C.; Nadeau, J.; Adam, A.; Brown, N.J. Dipeptidyl peptidase IV in angiotensin-converting enzyme inhibitor associated angioedema (2008), Hypertension, 51, 141-147.
[Barnett 2006] Barnett, A. DPP-4 inhibitors and their potential role in the management of type 2 diabetes (2006), Int. J. Clin. Pract., 60, 1454-1470.
[Hinnen 2006] Hinnen, D.; Nielsen, L.L.; Waninger, A.; Kushner, P. Incretin mimetics and DPP-IV inhibitors: new paradigms for the treatment of type 2 diabetes (2006), J. Am. Board. Fam. Med., 19, 612-620.
[Boyle 2007] Boyle, P.J.; Freeman, J.S. Application of incretin mimetics and dipeptidyl peptidase IV inhibitors in managing type 2 diabetes mellitus (2007), J. Am. Osteopath. Assoc., 107 Suppl, S10-S16.
[Herman 2006b] Herman, G.A.; Bergman, A.; Stevens, C.; Kotey, P.; Yi, B.; Zhao, P.; Dietrich, B.; Golor, G.; Schrodter, A.; Keymeulen, B.; Lasseter, K.C.; Kipnes, M.S.; Snyder, K.; Hilliard, D.; Tanen, M.; Cilissen, C.; De Smet, M.; de Lepeleire, I.; Van Dyck, K.; Wang, A.Q.; Zeng, W.; Davies, M.J.; Tanaka, W.; Holst, J.J. Effect of single oral doses of sitagliptin, a dipeptidyl peptidase-4 inhibitor, on incretin and plasma glucose levels after an oral glucose tolerance test in patients with type 2 diabetes (2006), J. Clin. Endocrinol. Metab., 91, 4612-4619.
[Balas 2007] Balas, B.; Baig, M.R.; Watson, C.; Dunning, B.E.; Ligueros-Saylan, M.; Wang, Y.; He, Y.L.; Darland, C.; Holst, J.J.; Deacon, C.F.; Cusi, K.; Mari, A.; Foley, J.E.; DeFronzo, R.A. The dipeptidyl peptidase IV inhibitor vildagliptin suppresses endogenous glucose production and enhances islet function after single-dose administration in type 2 diabetic patients (2007), J. Clin. Endocrinol. Metab., 92, 1249-1255.
[Sunkara 2007] Sunkara, G.; Sabo, R.; Wang, Y.; He, Y.L.; Campestrini, J.; Rosenberg, M.; Howard, D.; Dole, W.P. Dose proportionality and the effect of food on vildagliptin, a novel dipeptidyl peptidase IV inhibitor, in healthy volunteers (2007), J. Clin. Pharmacol., 47, 1152-1158.
[Mistry 2007] Mistry, G.C.; Bergman, A.J.; Luo, W.L.; Cilissen, C.; Haazen, W.; Davies, M.J.; Gottesdiener, K.M.; Wagner, J.A.; Herman, G.A. Multiple-dose administration of sitagliptin, a dipeptidyl peptidase-4 inhibitor, does not alter the single-dose pharmacokinetics of rosiglitazone in healthy subjects (2007), J. Clin. Pharmacol., 47, 159-164.
[Krishna 2007] Krishna, R.; Bergman, A.; Larson, P.; Cote, J.; Lasseter, K.; Dilzer, S.; Wang, A.; Zeng, W.; Chen, L.; Wagner, J.; Herman, G. Effect of a single cyclosporine dose on the single-dose pharmacokinetics of sitagliptin (MK-0431), a dipeptidyl peptidase-4 inhibitor, in healthy male subjects (2007), J. Clin. Pharmacol., 47, 165-174.
[He 2007d] He, Y.L.; Sabo, R.; Sunkara, G.; Bizot, M.N.; Riviere, G.J.; Leon, S.; Ligueros-Saylan, M.; Dole, W.P.; Howard, D. Evaluation of pharmacokinetic interactions between vildagliptin and digoxin in healthy volunteers (2007), J. Clin. Pharmacol., 47, 998-1004.
[He 2008] He, Y.L.; Ligueros-Saylan, M.; Sunkara, G.; Sabo, R.; Zhao, C.; Wang, Y.; Campestrini, J.; Pommier, F.; Dole, K.; Marion, A.; Dole, W.P.; Howard, D. Vildagliptin, a novel dipeptidyl peptidase IV inhibitor, has no pharmacokinetic interactions with the antihypertensive agents amlodipine, valsartan, and ramipril in healthy subjects (2008), J. Clin. Pharmacol., 48, 85-95.
[Crepaldi 2007] Crepaldi, G.; Carruba, M.; Comaschi, M.; Del Prato, S.; Frajese, G.; Paolisso, G. Dipeptidyl peptidase 4 (DPP-4) inhibitors and their role in type 2 diabetes anagement (2007), J. Endocrinol. Invest., 30, 610-614.
[Thielitz 2007] Thielitz, A.; Reinhold, D.; Vetter, R.; Bank, U.; Helmuth, M.; Hartig, R.; Wrenger, S.; Wiswedel, I.; Lendeckel, U.; Kaehne, T.; Neubert, K.; Faust, J.; Zouboulis, C.C.; Ansorge, S.; Gollnick, H. Inhibitors of dipeptidyl peptidase IV and aminopeptidase N target major pathogenetic steps in acne initiation (2007), J. Invest. Dermatol., 127, 1042-1051.
[Madar 2006] Madar, D.J.; Kopecka, H.; Pireh, D.; Yong, H.; Pei, Z.; Li, X.; Wiedeman, P.E.; Djuric, S.W.; Von Geldern, T.W.; Fickes, M.G.; Bhagavatula, L.; McDermott, T.; Wittenberger, S.; Richards, S.J.; Longenecker, K.L.; Stewart, K.D.; Lubben, T.H.; Ballaron, S.J.; Stashko, M.A.; Long, M.A.; Wells, H.; Zinker, B.A. Discovery of (2-(4-((2-(2S,5R)-2-cyano-5-ethynyl-1-pyrrolidinyl)-2-oxoethyl)amino)-4-methyl-1-piperidinyl)-4-pyridinecarboxylic acid (ABT-279): a very potent, selective, effective, and well-tolerated inhibitor of dipeptidyl peptidase-IV, useful for the treatment of diabetes (2006), J. Med. Chem., 49, 6416-6420.
[Eckhardt 2007] Eckhardt, M.; Langkopf, E.; Mark, M.; Tadayyon, M.; Thomas, L.; Nar, H.; Pfrengle, W.; Guth, B.; Lotz, R.; Sieger, P.; Fuchs, H.; Himmelsbach, F. 8-(3-(R)-aminopiperidin-1-yl)-7-but-2-ynyl-3-methyl-1-(4-methyl-quinazolin-2-ylmethyl)-3,7-dihydropurine-2,6-dione (BI 1356), a highly potent, selective, long-acting, and orally bioavailable DPP-4 inhibitor for the treatment of type 2 diabetes (2007), J. Med. Chem., 50, 6450-6453.
[Triplitt 2006] Triplitt, C.; Wright, A.; Chiquette, E. Incretin mimetics and dipeptidyl peptidase-IV inhibitors: potential new therapies for type 2 diabetes mellitus (2006), Pharmacotherapy, 26, 360-374.
[Langley 2007] Langley, A.K.; Suffoletta, T.J.; Jennings, H.R. Dipeptidyl peptidase IV inhibitors and the incretin system in type 2 diabetes mellitus (2007), Pharmacotherapy, 27, 1163-1180.
[Masur 2006] Masur, K.; Schwartz, F.; Entschladen, F.; Niggemann, B.; Zaenker, K.S. DPPIV inhibitors extend GLP-2 mediated tumour promoting effects on intestinal cancer cells (2006), Regul. Pept., 137, 147-155.
[Campbell 2007b] Campbell, T.B.; Hangoc, G.; Liu, Y.; Pollok, K.; Broxmeyer, H.E. Inhibition of CD26 in human cord blood CD34+ cells enhances their engraftment of nonobese diabetic/severe combined immunodeficiency mice (2007), Stem Cells Dev., 16, 347-354.
[Christopherson 2007] Christopherson, K.W.; Paganessi, L.A.; Napier, S.; Porecha, N.K. CD26 inhibition on CD34+ or lineage- human umbilical cord blood donor hematopoietic stem cells/hematopoietic progenitor cells improves long-term engraftment into NOD/SCID/Beta2null immunodeficient mice (2007), Stem Cells Dev., 16, 355-360.
[Gupta 2009a] Gupta, R.; Walunj, S.S.; Tokala, R.K.; Parsa, K.V.; Singh, S.K.; Pal, M. Emerging drug candidates of dipeptidyl peptidase IV (DPP IV) inhibitor class for the treatment of type 2 diabetes (2009), Curr. Drug Targets, 10, 71-87.
[Ahren 2008a] Ahren, B. Emerging dipeptidyl peptidase-4 inhibitors for the treatment of diabetes (2008), Expert. Opin. Emerg. Drugs, 13, 593-607.
[Serra 2008] Serra, D.; He, Y.L.; Bullock, J.; Riviere, G.J.; Balez, S.; Schwartz, S.; Wang, Y.; Ligueros-Saylan, M.; Jarugula, V.; Dole, W.P. Evaluation of pharmacokinetic and pharmacodynamic interaction between the dipeptidyl peptidase IV inhibitor vildagliptin, glyburide and pioglitazone in patients with Type 2 diabetes (2008), Int. J. Clin. Pharmacol. Ther., 46, 349-364.
[Boschmann 2009] Boschmann, M.; Engeli, S.; Dobberstein, K.; Budziarek, P.; Strauss, A.; Boehnke, J.; Sweep, F.C.; Luft, F.C.; He, Y.; Foley, J.E.; Jordan, J. Dipeptidyl-peptidase-IV inhibition augments postprandial lipid mobilization and oxidation in type 2 diabetic patients (2009), J. Clin. Endocrinol. Metab., 94, 846-852.
[Connolly 2008] Connolly, B.A.; Sanford, D.G.; Chiluwal, A.K.; Healey, S.E.; Peters, D.E.; Dimare, M.T.; Wu, W.; Liu, Y.; Maw, H.; Zhou, Y.; Li, Y.; Jin, Z.; Sudmeier, J.L.; Lai, J.H.; Bachovchin, W.W. Dipeptide boronic acid inhibitors of dipeptidyl peptidase IV: determinants of potency and in vivo efficacy and safety (2008), J. Med. Chem., 51, 6005-6013.
[Yilmaz 2009] Yilmaz, Y.; Atug, O.; Yonal, O.; Duman, D.; Ozdogan, O.; Imeryuz, N.; Kalayci, C. Dipeptidyl peptidase IV inhibitors: therapeutic potential in nonalcoholic fatty liver disease (2009), Med. Sci. Monit., 15, HY1-HY5.
[Ahren 2008b] Ahren, B. Novel combination treatment of type 2 diabetes DPP-4 inhibition + metformin (2008), Vasc. Health Risk Manag., 4, 383-394.
[Kajiyama 2010] Kajiyama, H.; Shibata, K.; Ino, K.; Mizutani, S.; Nawa, A.; Kikkawa, F. The expression of dipeptidyl peptidase IV (DPPIV/CD26) is associated with enhanced chemosensitivity to paclitaxel in epithelial ovarian carcinoma cells (2010), Cancer Sci., 101, 347-354.
[Kuepeli 2009] Kuepeli, E.; Karnak, D.; Elguen, S.; Argueder, E.; Kayacan, O. Concurrent measurement of adenosine deaminase and dipeptidyl peptidase IV activity in the diagnosis of tuberculous pleural effusion (2009), Diagn. Microbiol. Infect. Dis., 65, 365-371.
[Yu 2010] Yu, D.M.; Yao, T.W.; Chowdhury, S.; Nadvi, N.A.; Osborne, B.; Church, W.B.; McCaughan, G.W.; Gorrell, M.D. The dipeptidyl peptidase IV family in cancer and cell biology (2010), FEBS J., 277, 1126-1144.
[Beesley 2009] Beesley, C.E.; Young, E.P.; Finnegan, N.; Jackson, M.; Mills, K.; Vellodi, A.; Cleary, M.; Winchester, B.G. Discovery of a new biomarker for the mucopolysaccharidoses (MPS), dipeptidyl peptidase IV (DPP-IV; CD26), by SELDI-TOF mass spectrometry (2009), Mol. Genet. Metab., 96, 218-224.
[Fletcher 2010] Fletcher, M.A.; Zeng, X.R.; Maher, K.; Levis, S.; Hurwitz, B.; Antoni, M.; Broderick, G.; Klimas, N.G. Biomarkers in chronic fatigue syndrome: evaluation of natural killer cell function and dipeptidyl peptidase IV/CD26 (2010), PLoS ONE, 5, e10817.
[Bar-Or 2013] Bar-Or, D.; Slone, D.S.; Mains, C.W.; Rael, L.T. Dipeptidyl peptidase IV activity in commercial solutions of human serum albumin (2013), Anal. Biochem., 441, 13-17.
[Li 2014] Li, Y.; Li, Z.; Zhang, J. Dipeptidyl peptidase IV reduces trophoblast invasion by inhibiting the activity of MMPs (2014), Int. J. Dev. Biol., 58, 349-353.
[Herlihy 2013] Herlihy, S.E.; Pilling, D.; Maharjan, A.S.; Gomer, R.H. Dipeptidyl peptidase IV is a human and murine neutrophil chemorepellent (2013), J. Immunol., 190, 6468-6477.